Organism: Homo sapiens
Category: Metabolic

Description
Metabolites of sildenafil are predicted with biotransformer.

Proteins
Cytochrome P450 3A4 (CYP3A4, P08684)

Compounds and other labels in the diagram
Liver; Vindesine

References
PMID 35536252, PMID 11181494, PMID 3460094, PMID 3267210

Pathway: Vindesine Predicted Metabolism Pathway (SMP0174680, PW176358)